MNXR207023: reaction in the MetaNetX namespace

Reaction: PMF (MNXM01) [side 1] + Tryptophanyl-Glutamyl-Tyrosine (MNXM1560781) [side 1] = PMF (MNXM01) [side 2] + Tryptophanyl-Glutamyl-Tyrosine (MNXM1560781) [side 2]
Mass and charge balanced. Transport between compartments.

The same reaction in each source database:
- VMH TRPGLUTYRt: h [extracellular] + Tryptophanyl-Glutamyl-Tyrosine [extracellular] => h [cytosol] + Tryptophanyl-Glutamyl-Tyrosine [cytosol]
